Organism: Homo sapiens

Complexes listed under this subunit:
- TCL1 homotrimer complex: [this subunit] [CORUM; PMID 10983986]

Subunit: TCL1A